MNXR104260: Salmochelin S4 transport via ABC system periplasm

Reaction: Salmochelin-S4 [side 1] + H(+) [side 2] + ADP [side 2] + phosphate [side 2] = Salmochelin-S4 [side 2] + ATP [side 2] + H2O [side 2]
Mass and charge balanced. Transport between compartments.

The same reaction in each source database:
- BiGG SALCHS4abcpp (Salmochelin S4 transport via ABC system periplasm): ADP C10H12N5O10P2 [cytosol] + H+ [cytosol] + Phosphate [cytosol] + Salmochelin-S4 [periplasm] = ATP C10H12N5O13P3 [cytosol] + H2O H2O [cytosol] + Salmochelin-S4 [cytosol]
